Biosynthesis of various secondary metabolites - part 2 (SABIO-RK pathway)

1. Phosphoenolpyruvate <-> 3-Phosphonopyruvate
2. S-Adenosyl-L-methionine + N-Acetyl-N6,N6,O-tridemethylpuromycin-5'-phosphate <-> S-Adenosyl-L-homocysteine + N-Acetyl-N6,O-didemethylpuromycin-5'-phosphate
3. S-Adenosyl-L-methionine + N-Acetyl-N6,O-didemethylpuromycin-5'-phosphate <-> S-Adenosyl-L-homocysteine + N-Acetyl-O-demethylpuromycin-5'-phosphate
4. S-Adenosyl-L-methionine + N-Acetyl-O-demethylpuromycin <-> S-Adenosyl-L-homocysteine + N-Acetylpuromycin
5. ATP + Coenzyme A + Anthranilate <-> Diphosphate + AMP + Anthranilyl-CoA
6. H2O + Feruloyl-CoA <-> 4-Hydroxy-3-methoxyphenyl-beta-hydroxypropionyl-CoA
7. 3-Phosphonopyruvate <-> CO2 + 2-Phosphonoacetaldehyde
   phosphonopyruvate decarboxylase (EC 4.1.1.82): Bacteroides fragilis
   activators (+): Mg2+
8. N-Acetyl-O-demethylpuromycin-5'-phosphate <-> N-Acetyl-O-demethylpuromycin
9. H2O + N-Acetylpuromycin <-> Acetate + Puromycin
10. 4-Hydroxy-3-methoxyphenyl-beta-hydroxypropionyl-CoA <-> Acetyl-CoA + 4-Hydroxy-3-methoxy-benzaldehyde
11. ATP + NAD+ <-> NADH + H+ + 3'-Keto-3'-deoxy-ATP
12. 3'-Keto-3'-deoxy-ATP <-> Diphosphate + 3'-Keto-3'-deoxy-AMP
13. 3'-Keto-3'-deoxy-AMP <-> 3'-Amino-3'-deoxy-AMP